Compound: Thyroid stimulating hormone
KEGG compound C18182
Also called: Pretiron; Thyreotrophic hormone; Thyrotrophin; TSH

Properties:
- Sequence: (A chain) Ala Pro Asp Val Gln Asp Cys Pro Glu Cys Thr Leu Gln Glu Asn Pro Phe Phe Ser Gln Pro Gly Ala Pro Ile Leu Gln Cys Met Gly Cys Cys Phe Ser Arg Ala Tyr Pro Thr Pro Leu Arg Ser Lys Lys Thr Met Leu Val Gln Lys Asn Val Thr Ser Glu Ser Thr Cys Cys Val Ala Lys Ser Tyr Asn Arg Val Thr Val Met Gly Gly Phe Lys Val Glu Asn His Thr Ala Cys His Cys Ser Thr Cys Tyr Tyr His Lys Ser (B chain) Phe Cys Ile Pro Thr Glu Tyr Thr Met His Ile Glu Arg Arg Glu Cys Ala Tyr Cys Leu Thr Ile Asn Thr Thr Ile Cys Ala Gly Tyr Cys Met Thr Arg Asp Ile Asn Gly Lys Leu Phe Leu Pro Lys Tyr Ala Leu Ser Gln Asp Val Cys Thr Tyr Arg Asp Phe Ile Tyr Arg Thr Val Glu Ile Pro Gly Cys Pro Leu His Val Ala Pro Tyr Phe Ser Tyr Pro Val Ala Leu Ser Cys Lys Cys Gly Lys Cys Asn Thr Asp Tyr Ser Asp Cys Ile His Glu Ala Leu Lys Thr Asn Tyr Cys Thr Lys Pro Gln Lys Ser Tyr
- Type: Peptide
- Organism: Homo sapiens

Classification:
- Compounds with biological roles > Hormones and transmitters > Peptide hormones > Thyroid stimulating hormone
- Bioactive peptides > Pituitary hormones > Anterior pituitary hormone

Cross-references:
- CAS: 9002-71-5
- PubChem: 96024398
